# lexA regulon

Organism: Bacillus subtilis 168
Source: SubtiWiki

transcriptional repressor of the SOS regulon

Repressed targets (60):
- yolC (BSU_21520), unknown
- recA (BSU_16940), multifunctional protein involved in homologous recombination and DNA repair (LexA-autocleavage)
Operon yozL-yozK-yobH
  - yozL (BSU_18950), unknown
  - yozK (BSU_18940), unknown
  - yobH (BSU_18930), unknown
- hbs (BSU_22790), non-specific DNA-binding protein Hbsu
Operon yorB-yorC
  - yorB (BSU_20440), unknown
  - yorC (BSU_20430), unknown
Operon bsuMA-bsuMB
  - ydiO (BSU_06060), DNA-3-methyladenine glycosidase
  - ydiP (BSU_06070), DNA-3-methyladenine glycosidase
- yqzH (BSU_23720), unknown
Operon parE-parC
  - parE (BSU_18090), subunit of DNA topoisomerase IV
  - parC (BSU_18100), subunit of DNA topoisomerase IV
Operon ybaK-cwlD
  - ybaK (BSU_01520), sporulation protein
  - cwlD (BSU_01530), N-acetylmuramoyl-L-alanine amidase
- bstG (BSU_05630), bacillithiol S-transferase, nuclease inhibitor
Operon yolD-uvrX
  - yolD (BSU_21510), unknown
  - uvrX (BSU_21500), UV-damage repair protein
- yozM (BSU_18960), unknown
Operon yhjE-sipV
  - yhjE (BSU_10480), unknown
  - sipV (BSU_10490), signal peptidase I
- xkdA (BSU_12500), unknown
- ykvR (BSU_13800), unknown
Operon uvrB-uvrA
  - uvrB (BSU_35170), excinuclease ABC (subunit B)
  - uvrA (BSU_35160), excinuclease ABC (subunit A)
- yhjD (BSU_10470), unknown
- yhaZ (BSU_09810), unknown
- sda (BSU_25690), developmental checkpoint protein
- ypuD (BSU_23300), putative intramembrane metalloprotease
Operon ydgG-ydgH
  - ydgG (BSU_05640), unknown
  - ydgH (BSU_05650), unknown
- lexA (BSU_17850), transcriptional repressor of the SOS regulon
Operon yhaO-sbcE-yhaM
  - yhaO (BSU_09910), unknown
  - sbcE (BSU_09920), SMC-like protein
  - yhaM (BSU_09930), 3′-deoxyribonuclease
- corA (BSU_24740), unknown
- aprX (BSU_17260), intracellular alkaline serine protease
- vpr (BSU_38090), minor extracellular serine protease
- uvrC (BSU_28490), excinuclease ABC (subunit C)
Operon yneA-yneB-ynzC
  - yneA (BSU_17860), checkpoint enforcement protein
  - yneB (BSU_17870), unknown
  - ynzC (BSU_17880), unknown
- yqhB (BSU_24750), unknown
Operon ruvA-ruvB
  - ruvA (BSU_27740), Holliday junction DNA helicase
  - ruvB (BSU_27730), Holliday junction DNA helicase
Operon polY2-yqjX-yqjY-yqjZ-yqkA-yqkB-yqkC
  - polY2 (BSU_23710), translesion synthesis (TLS-) DNA polymerase Y2
  - yqjX (BSU_23700), unknown
  - yqjY (BSU_23690), unknown
  - yqjZ (BSU_23680), unknown
  - yqkA (BSU_23670), unknown
  - yqkB (BSU_23660), unknown
  - yqkC (BSU_23650), unknown
- tagC (BSU_35770), unknown
Operon dnaE-ytsJ
  - dnaE (BSU_29230), lagging strand DNA polymerase III (alpha subunit)
  - ytsJ (BSU_29220), bifunctional malic/malolactic enzyme
Operon pcrB-pcrA-ligA-yerH
  - pcrB (BSU_06600), heptaprenylglyceryl phosphate synthase
  - pcrA (BSU_06610), ATP-dependent DNA helicase
  - ligA (BSU_06620), DNA ligase (NAD-dependent)
  - yerH (BSU_06630), unknown
- rocR (BSU_40350), transcriptional activator: autorepression

Regulator gene: transcriptional repressor of the SOS regulon
Function: regulation of DNA damage repair
Locus: BSU_17850
References: PMID 22933559, 16267290
